Transport in an organism that the file does not name
Subsystem of Published model iSS724, a genome-scale metabolic model of an organism that the file does not name. It holds 150 reactions.
The model file names no subsystems; reactions are grouped by the subsystem or pathway that their identifiers have in BiGG, VMH, KEGG or MetaCyc, so a group may be only a fragment of its pathway.

1. MIPL
   TRExt [extracellular] → AATRE6P [cytoplasm]

2. SP
   LCCAxt [extracellular] → LCCA [cytoplasm]

3. ACLTRA
   ETHAMxt [extracellular] → ETHAM [cytoplasm]

4. CARTRA12
   AMGxt [extracellular] ⇌ AMG [cytoplasm]

5. CARTRA13
   SORxt [extracellular] ⇌ SOR [cytoplasm]

6. CARTRA14
   ARABxt [extracellular] ⇌ ARAB [cytoplasm]

7. CARTRA19
   GLxt [extracellular] ⇌ GL [cytoplasm]

8. CARTRA28
   XYLxt [extracellular] ⇌ XYL [cytoplasm]

9. GLCXT
   GLCxt [extracellular] → GLC [cytoplasm]

10. GLUT5
   FRUxt [extracellular] → FRU [cytoplasm]

11. HPG14
   SLFxt [extracellular] → SLF [cytoplasm]

12. HPG16
   O2xt [extracellular] ⇌ O2 [cytoplasm]

13. HPG17
   CO2xt [extracellular] ⇌ CO2 [cytoplasm]

14. MBPTRA2
   FOURxt [extracellular] ⇌ FOUR [cytoplasm]

15. MBPTRA3
   ETHxt [extracellular] ⇌ ETH [cytoplasm]

16. NAMT
   NAMxt [extracellular] → NAM [cytoplasm]

17. OTRA12
   C140xt [extracellular] → C140 [cytoplasm]

18. OTRA13
   C160xt [extracellular] → C160 [cytoplasm]

19. OTRA14
   C161xt [extracellular] → C161 [cytoplasm]

20. OTRA15
   C180xt [extracellular] → C180 [cytoplasm]

21. OTRA16
   C181xt [extracellular] → C181 [cytoplasm]

22. OTRA18
   NAxt [extracellular] ⇌ HEXT [cytoplasm] + NA [cytoplasm]

23. PMTRA48
   ADNxt [extracellular] + HEXT [cytoplasm] → ADN [cytoplasm]

24. AATRA20
   HEXT [cytoplasm] + MMETxt [extracellular] → MMET [cytoplasm]

25. ALAXT
   ALAxt [extracellular] + HEXT [cytoplasm] → ALA [cytoplasm]

26. ALAOUT
   ALA [cytoplasm] → ALAxt [extracellular] + HEXT [cytoplasm]

27. ARGXT
   ARGxt [extracellular] + HEXT [cytoplasm] → ARG [cytoplasm]

28. ARGOUT
   ARG [cytoplasm] → ARGxt [extracellular] + HEXT [cytoplasm]

29. ASNXT
   ASNxt [extracellular] + HEXT [cytoplasm] → ASN [cytoplasm]

30. ASNOUT
   ASN [cytoplasm] → ASNxt [extracellular] + HEXT [cytoplasm]

31. ASPXT
   ASPxt [extracellular] + HEXT [cytoplasm] → ASP [cytoplasm]

32. ASPOUT
   ASP [cytoplasm] → ASPxt [extracellular] + HEXT [cytoplasm]

33. CARTRA10
   HEXT [cytoplasm] + MALxt [extracellular] ⇌ MAL [cytoplasm]

34. CARTRA11
   AKG [cytoplasm] + MALxt [extracellular] ⇌ AKGxt [extracellular] + MAL [cytoplasm]

35. OTRA17
   AKGxt [extracellular] + HEXT [cytoplasm] ⇌ AKG [cytoplasm]

36. CARTRA15
   FUCxt [extracellular] + HEXT [cytoplasm] ⇌ FUC [cytoplasm]

37. CARTRA16
   GLTLxt [extracellular] + HEXT [cytoplasm] → GLTL [cytoplasm]

38. CARTRA17
   GLTxt [extracellular] + HEXT [cytoplasm] → GLT [cytoplasm]

39. CARTRA18
   GLAMNxt [extracellular] + HEXT [cytoplasm] ⇌ GLAMN [cytoplasm]

40. CARTRA2
   GLACxt [extracellular] + HEXT [cytoplasm] → GLAC [cytoplasm]

41. CARTRA21
   HEXT [cytoplasm] + MNTxt [extracellular] → MNT [cytoplasm]

42. CARTRA22
   HEXT [cytoplasm] + MELIxt [extracellular] → MELI [cytoplasm]

43. CARTRA23
   HEXT [cytoplasm] + NAGxt [extracellular] → NAG [cytoplasm]

44. CARTRA24
   HEXT [cytoplasm] + RMNxt [extracellular] → RMN [cytoplasm]

45. CARTRA25
   HEXT [cytoplasm] + RIBxt [extracellular] → RIB [cytoplasm]

46. CARTRA26
   HEXT [cytoplasm] + TRExt [extracellular] → TRE [cytoplasm]

47. CARTRA4
   FRUxt [extracellular] + HEXT [cytoplasm] → FRU [cytoplasm]

48. CARTRA5
   HEXT [cytoplasm] + MANxt [extracellular] → MAN [cytoplasm]

49. CARTRA7
   HEXT [cytoplasm] + MLTxt [extracellular] → MLT [cytoplasm]

50. CARTRA9
   HEXT [cytoplasm] + SUCxt [extracellular] → SUC [cytoplasm]

51. CYSXT
   CYSxt [extracellular] + HEXT [cytoplasm] → CYS [cytoplasm]

52. CYSOUT
   CYS [cytoplasm] → CYSxt [extracellular] + HEXT [cytoplasm]

53. GLNXT
   GLNxt [extracellular] + HEXT [cytoplasm] → GLN [cytoplasm]

54. GLNOUT
   GLN [cytoplasm] → GLNxt [extracellular] + HEXT [cytoplasm]

55. GLUXT
   GLUxt [extracellular] + HEXT [cytoplasm] → GLU [cytoplasm]

56. GLUOUT
   GLU [cytoplasm] → GLUxt [extracellular] + HEXT [cytoplasm]

57. GLYXT
   GLYxt [extracellular] + HEXT [cytoplasm] → GLY [cytoplasm]

58. GLYOUT
   GLY [cytoplasm] → GLYxt [extracellular] + HEXT [cytoplasm]

59. HISXT
   HEXT [cytoplasm] + HISxt [extracellular] → HIS [cytoplasm]

60. HISOUT
   HIS [cytoplasm] → HEXT [cytoplasm] + HISxt [extracellular]

61. HPG11
   HEXT [cytoplasm] + PTRSCxt [extracellular] → PTRSC [cytoplasm]

62. HPG12
   HEXT [cytoplasm] + HYXANxt [extracellular] ⇌ HYXAN [cytoplasm]

63. HPG15
   HEXT [cytoplasm] + PNTOxt [extracellular] ⇌ PNTO [cytoplasm]

64. ILEXT
   HEXT [cytoplasm] + ILExt [extracellular] → ILE [cytoplasm]

65. ILEOUT
   ILE [cytoplasm] → HEXT [cytoplasm] + ILExt [extracellular]

66. LEUXT
   HEXT [cytoplasm] + LEUxt [extracellular] → LEU [cytoplasm]

67. LEUOUT
   LEU [cytoplasm] → HEXT [cytoplasm] + LEUxt [extracellular]

68. LYSXT
   HEXT [cytoplasm] + LYSxt [extracellular] → LYS [cytoplasm]

69. LYSOUT
   LYS [cytoplasm] → HEXT [cytoplasm] + LYSxt [extracellular]

70. MBPTRA1
   ACxt [extracellular] + HEXT [cytoplasm] ⇌ AC [cytoplasm]

71. MBPTRA4
   HEXT [cytoplasm] + SUCCxt [extracellular] ⇌ SUCC [cytoplasm]

72. METXT
   HEXT [cytoplasm] + METxt [extracellular] → MET [cytoplasm]

73. METOUT
   MET [cytoplasm] → HEXT [cytoplasm] + METxt [extracellular]

74. NPT1
   HEXT [cytoplasm] + PIxt [extracellular] ⇌ PI [cytoplasm]

75. OTRA10
   CITxt [extracellular] + HEXT [cytoplasm] ⇌ CIT [cytoplasm]

76. OTRA11
   FUMxt [extracellular] + HEXT [cytoplasm] ⇌ FUM [cytoplasm]

77. OTRA27
   HEXT [cytoplasm] + THMxt [extracellular] → THIAMIN [cytoplasm]

78. OTRA35
   THYxt [extracellular] ⇌ HEXT [cytoplasm] + THY [cytoplasm]

79. OTRA37
   BTxt [extracellular] + HEXT [cytoplasm] ⇌ BT [cytoplasm]

80. OTRA38
   AONAxt [extracellular] + HEXT [cytoplasm] ⇌ AONA [cytoplasm]

81. OTRA39
   DANNAxt [extracellular] + HEXT [cytoplasm] ⇌ DANNA [cytoplasm]

82. OTRA5
   HEXT [cytoplasm] + Kxt [extracellular] ⇌ K [cytoplasm]

83. PHEXT
   HEXT [cytoplasm] + PHExt [extracellular] → PHE [cytoplasm]

84. PHEOUT
   PHE [cytoplasm] → HEXT [cytoplasm] + PHExt [extracellular]

85. PMTRA1
   HEXT [cytoplasm] + SAMxt [extracellular] → SAM [cytoplasm]

86. PMTRA11
   HEXT [cytoplasm] + SPRMDxt [extracellular] → SPRMD [cytoplasm]

87. PMTRA12
   DIPEPxt [extracellular] + HEXT [cytoplasm] → DIPEP [cytoplasm]

88. PMTRA13
   HEXT [cytoplasm] + OPEPxt [extracellular] → OPEP [cytoplasm]

89. PMTRA14
   HEXT [cytoplasm] + PEPTxt [extracellular] → PEPT [cytoplasm]

90. PMTRA15
   HEXT [cytoplasm] + URAxt [extracellular] → URA [cytoplasm]

91. PMTRA16
   HEXT [cytoplasm] + NMNxt [extracellular] → NMN [cytoplasm]

92. PMTRA17
   CYTSxt [extracellular] + HEXT [cytoplasm] → CYTS [cytoplasm]

93. PMTRA18
   ADxt [extracellular] + HEXT [cytoplasm] → AD [cytoplasm]

94. PMTRA19
   GNxt [extracellular] + HEXT [cytoplasm] ⇌ GN [cytoplasm]

95. PMTRA2
   GABAxt [extracellular] + HEXT [cytoplasm] → GABA [cytoplasm]

96. PMTRA29
   ADNxt [extracellular] + HEXT [cytoplasm] → ADN [cytoplasm]

97. PMTRA30
   GSNxt [extracellular] + HEXT [cytoplasm] → GSN [cytoplasm]

98. PMTRA31
   HEXT [cytoplasm] + URIxt [extracellular] → URI [cytoplasm]

99. PMTRA32
   CYTDxt [extracellular] + HEXT [cytoplasm] → CYTD [cytoplasm]

100. PMTRA33
   HEXT [cytoplasm] + INSxt [extracellular] → INS [cytoplasm]

101. PMTRA34
   HEXT [cytoplasm] + XTSINExt [extracellular] → XTSINE [cytoplasm]

102. PMTRA35
   DTxt [extracellular] + HEXT [cytoplasm] → DT [cytoplasm]

103. PMTRA36
   DINxt [extracellular] + HEXT [cytoplasm] → DIN [cytoplasm]

104. PMTRA37
   DGxt [extracellular] + HEXT [cytoplasm] → DG [cytoplasm]

105. PMTRA38
   DAxt [extracellular] + HEXT [cytoplasm] → DA [cytoplasm]

106. PMTRA39
   DCxt [extracellular] + HEXT [cytoplasm] → DC [cytoplasm]

107. PMTRA40
   DUxt [extracellular] + HEXT [cytoplasm] → DU [cytoplasm]

108. PMTRA41
   ADNxt [extracellular] + HEXT [cytoplasm] → ADN [cytoplasm]

109. PMTRA5
   CHOxt [extracellular] + HEXT [cytoplasm] → MET [cytoplasm]

110. PMTRA51
   CYTDxt [extracellular] + HEXT [cytoplasm] → CYTD [cytoplasm]

111. PMTRA55
   DGxt [extracellular] + HEXT [cytoplasm] → DG [cytoplasm]

112. PMTRA6
   BIOxt [extracellular] + HEXT [cytoplasm] → BIO [cytoplasm]

113. PMTRA7
   ALAVxt [extracellular] + HEXT [cytoplasm] → ALAV [cytoplasm]

114. PMTRA8
   HEXT [cytoplasm] + ORNxt [extracellular] ⇌ ORN [cytoplasm]

115. PROXT
   HEXT [cytoplasm] + PROxt [extracellular] → PRO [cytoplasm]

116. PROOUT
   PRO [cytoplasm] → HEXT [cytoplasm] + PROxt [extracellular]

117. RIBFLAVXT
   HEXT [cytoplasm] + RFLAVxt [extracellular] → RIBFLAV [cytoplasm]

118. SERXT
   HEXT [cytoplasm] + SERxt [extracellular] → SER [cytoplasm]

119. SEROUT
   SER [cytoplasm] → HEXT [cytoplasm] + SERxt [extracellular]

120. SLC14A1
   2 HEXT [cytoplasm] + UREAxt [extracellular] ⇌ Urea [cytoplasm]

121. SLC14A2
   Urea [cytoplasm] → 2 HEXT [cytoplasm] + UREAxt [extracellular]

122. SLC16A1
   HEXT [cytoplasm] + PYRxt [extracellular] ⇌ PYR [cytoplasm]

123. SLC16A1b
   HEXT [cytoplasm] + LACxt [extracellular] ⇌ LAC [cytoplasm]

124. THRXT
   HEXT [cytoplasm] + THRxt [extracellular] → THR [cytoplasm]

125. THROUT
   THR [cytoplasm] → HEXT [cytoplasm] + THRxt [extracellular]

126. TRPXT
   HEXT [cytoplasm] + TRPxt [extracellular] → TRP [cytoplasm]

127. TRPOUT
   TRP [cytoplasm] → HEXT [cytoplasm] + TRPxt [extracellular]

128. TYRXT
   HEXT [cytoplasm] + TYRxt [extracellular] → TYR [cytoplasm]

129. TYROUT
   TYR [cytoplasm] → HEXT [cytoplasm] + TYRxt [extracellular]

130. VALXT
   HEXT [cytoplasm] + VALxt [extracellular] → VAL [cytoplasm]

131. VALOUT
   VAL [cytoplasm] → HEXT [cytoplasm] + VALxt [extracellular]

132. OTRA25
   GLALxt [extracellular] ⇌ GLAL [cytoplasm]

133. OTRA26
   ACALxt [extracellular] ⇌ ACAL [cytoplasm]

134. OTRA30
   ATNxt [extracellular] ⇌ ATN [cytoplasm]

135. OTRA31
   ATTxt [extracellular] → ATT [cytoplasm]

136. OTRA32
   MTHNxt [extracellular] ⇌ MTHN [cytoplasm]

137. OTRA33
   PAPxt [extracellular] ⇌ PAP [cytoplasm]

138. OTRA34
   DTTPxt [extracellular] ⇌ DTTP [cytoplasm]

139. OTRA36
   GA6Pxt [extracellular] ⇌ GA6P [cytoplasm]

140. OTRA40
   OGTxt [extracellular] → OGT [cytoplasm]

141. OTRA41
   SPRMxt [extracellular] → SPRM [cytoplasm]

142. OTRA42
   PIMExt [extracellular] → PIME [cytoplasm]

143. OTRA45
   ERGOSTxt [extracellular] ⇌ ERGOST [cytoplasm]

144. OTRA46
   ZYMSTxt [extracellular] ⇌ ZYMST [cytoplasm]

145. PMTRA4
   CARxt [extracellular] ⇌ CAR [cytoplasm]

146. PMTRA60
   XANxt [extracellular] ⇌ XAN [cytoplasm]

147. RHBG
   NH3xt [extracellular] ⇌ NH3 [cytoplasm]

148. SLC19A1
   FOLxt [extracellular] → FOL [cytoplasm]

149. SLC5A7
   CHOxt [extracellular] → CHO [cytoplasm]

150. SMIT
   MYOIxt [extracellular] → MYOI [cytoplasm]